# Lu AF64196
Type: synthetic organic

Targets:
1. phosphodiesterase 1A [PDE1A] (inhibitor, inhibition; pKi 7.2; human; PMID 28910498)
2. phosphodiesterase 1B [PDE1B] (inhibitor, inhibition; pKi 7.9; human; PMID 28910498)
3. phosphodiesterase 1C [PDE1C] (inhibitor, inhibition; pKi 7.3; human; PMID 28910498)